tetrapyrrole biosynthesis I (from glutamate)

Organisms with evidence: Glycine max, Arabidopsis thaliana, Chlamydomonas reinhardtii, Nicotiana tabacum, Triticum aestivum
Source: PlantCyc 17.0

Identifier: PWY-5188
Pathway class: Tetrapyrrole Biosynthesis
Part of: superpathway of heme b biosynthesis from glutamate
Expected taxonomic range: Cyanobacteriota; Pseudomonadota; Archaea; Magnoliopsida
References: PMID 8278535, 12242396, 2077690, 14633982

Summary:
Tetrapyrroles are compounds whose molecules have four rings of the pyrrole type, generally linked together by single-atom bridges between the alpha positions of the five-membered pyrrole rings. Tetrapyrroles function as a metal-binding cofactor in many important enzymes, proteins and pigments, such as heme, chlorophyll, cobalamine (vitamin B12), siroheme, and cofator F430. The biosynthesis of all of these cofactors start in a similar manner, with the production of the intermediate uroporphyrinogen-III. This intermediate is an important branch point: its methylation directs it toward siroheme, cobalamin or cofactor F430 synthesis, while decarboxylation directs it toward the synthesis of heme and chlorophyll [PMID 14633982]. The tetrapyrrole biosynthetic pathway shown here, which starts with glutamate, is found in plants, many bacteria (including Escherichia coli), and the archaea. The bisynthetic pathway proceed proceed through the important intermediate uroporphyrinogen-III, which is a major branch point that leads to biosynthesis of different tetrapyrrole compounds.

Reactions in order:
1. a tRNAglu + L-glutamate + ATP => an L-glutamyl-[tRNAGlu] + pyrophosphate + AMP (EC 6.1.1.17; GLURS-RXN)
   no enzyme is linked to this step in the database
2. an L-glutamyl-[tRNAGlu] + NADPH + H+ => (S)-4-amino-5-oxopentanoate + NADP+ + a tRNAglu (EC 1.2.1.70; GLUTRNAREDUCT-RXN)
   enzyme: glutamyl-tRNA reductase [Chlamydomonas reinhardtii], encoded by Cre07.g342150; evidence: PMID 16158240. Note: This enzyme is likely a chloroplast-localized homodimeric protein.
   enzyme: glutamyl-tRNA reductase [Arabidopsis thaliana], encoded by HEMA1 (AT1G58290); evidence: PMID 10631248, 8605295, 7908550. Note: Glutamyl-tRNA reductase (GluTR) is an unusual enzyme which catalyzes the NADPH-dependent reduction of the loaded tRNA Glu-tRNAGlu to glutamate 1-semialdehyde (GSA) with the release of free tRNAGlu. The enzyme recognizes the tRNA cofactor in a nucleotide sequence-specific fashion and does not discriminate on the basis of the activated amino acid. The Arabidopsis thaliana HEMA1 gene was heterologously expressed in the hemA E. coli strain lacking the endogenous GluTR enzyme. The Arabidopsis gene was shown to complement the mutation, thereby confirming that AtHEMA1 encodes for GluTR.
   enzyme: glutamyl-tRNA reductase [Arabidopsis thaliana], encoded by HEMA2 (AT1G09940); evidence: PMID 8605295, 7908550. Note: Glutamyl-tRNA reductase (GluTR) is an unusual enzyme which catalyzes the NADPH-dependent reduction of the loaded tRNA Glu-tRNAGlu to glutamate 1-semialdehyde (GSA) with the release of free tRNAGlu. The enzyme recognizes the tRNA cofactor in a nucleotide sequence-specific fashion and does not discriminate on the basis of the activated amino acid. The Arabidopsis thaliana HEMA2 gene, identified through sequence similarity with the HEMA1-encoded GluTR, was heterologously expressed in the hemA E. coli strain lacking the endogenous GluTR enzyme. The Arabidopsis gene was shown to complement the mutation, thereby confirming that AtHEMA2 encodes for GluTR.
3. (S)-4-amino-5-oxopentanoate => 5-aminolevulinate (EC 5.4.3.8; GSAAMINOTRANS-RXN)
   enzyme: glutamate-1-semialdehyde 2,1-aminomutase [Arabidopsis thaliana], encoded by GSA1 (AT5G63570); evidence: PMID 7908550. Note: The Arabidopsis thaliana gene GSA1 was heterologously expressed into the mutant hemL E. coli strain lacking the endogenous glutamate 1-semialdehyde-2,1-aminomutase (GSA-AM) enzyme, and was shown to fully complement the mutation. Expression of the gene in Arabidopsis was demonstrated to be light-induced.
   enzyme: glutamate-1-semialdehyde aminotransferase [Arabidopsis thaliana], encoded by GSA1 (AT5G63570); evidence: PMID 7908550. Note: The Arabidopsis thaliana gene GSA1 was heterologously expressed into the mutant hemL E. coli strain lacking the endogenous glutamate 1-semialdehyde-2,1-aminomutase (GSA-AM) enzyme, and was shown to fully complement the mutation. Expression of the gene in Arabidopsis was demonstrated to be light-induced.
4. 2 5-aminolevulinate => H+ + 2 H2O + porphobilinogen (EC 4.2.1.24; PORPHOBILSYNTH-RXN)
   no enzyme is linked to this step in the database
5. 4 porphobilinogen + H2O => preuroporphyrinogen + 4 ammonium (EC 2.5.1.61; OHMETHYLBILANESYN-RXN)
   enzyme: hydroxymethylbilane synthase [Arabidopsis thaliana], encoded by HEMC (AT5G08280); evidence: PMID 8192681, 8000000. Note: Porphobilinogen deaminase (PBG deaminase) has been purified to homogeneity from Arabidopsis thaliana extracts (16,000-fold). The protein was shown to be monomeric and to contain a dipyrromethane cofactor attached covalently to an invariant cysteine (Cys-242 in the E. coli orthologue, Cys-254 in the Arabidopsis protein). Arabidopsis PBG deaminase exhibits a broad pH optimum between 7.7 and 8.5. The enzyme shows remarkable thermal stability with little loss of activity after heating to 70 ºC. A number of inhibitors (see below) have been identified. Notably, NH3 (tested in the form of NH4Cl), a product of deamination was shown to inhibit PBG deaminase activity. All the prophyrins and porphyrinogens tested also inhibited activity to some extent (5-15%), but none were highly inhibitory. Another study isolated the gene (HEMC) encoding the enzyme. N-terminal sequencing of the purified enzyme indicates that the purified protein is highly likely to be encoded by HEMC [PMID 8000000, 8192681]. The product of this gene was shown to be nuclear-encoded, and bound to the chloroplast.
6. preuroporphyrinogen => uroporphyrinogen-III + H2O (EC 4.2.1.75; UROGENIIISYN-RXN)
   enzyme: uroporphyrinogen III synthase [Arabidopsis thaliana], encoded by AT2G26540; evidence: PMID 18042043. Note: UROS (uroporphyrinogen III synthase) catalyzes the formation of uroporphyrinogen III, an important tetrapyrrole compound that feeds into chlorophyll, heme, and siroheme biosynthesis. Although this enzymatic activity is present in many species, the primary amino acid sequence for this enzyme differs significantly across kingdoms. For example, comparable enzymes in humans and E.coli have only 20% amino acid identity. Therefore, the Arabidopsis version of this protein was cloned through functional complementation. Its specific enzymatic activity was then confirmed through in vitro assays of purified recombinant protein. It possesses the 7 invariant residues identified in uroporphyrinogen III synthases from other kingdoms, as well as 12 out of 15 of the conserved residues. It is also predicted to have structural similarity to the human protein. Based on in vitro assays, a recombinant form of the protein lacking the first 81 amino acids (UROSΔ81) had an apparent specific activity of 76 +/ 3.8 μmol h^-1 mg^-1 but this may have been limited by the availability of the hydroxymethylbilane substrate in the assay. UROS has an N-terminal extension not found in other non-plant species that likely functions as an N-terminal transit peptide directing UROS entry into the chloroplast. Both in vitro import assays using pea chloroplasts and in vivo UROS:GFP localization experiments using tobacco cells indicate that UROS is targetted to this plastid. Though gel permeation assays using a truncated form of the protein (UROSΔ81) detected a molecular mass of ~62 kD for this protein, indicative of potential dimerization, all of the other uroporphyrinogen III synthases studied to date function as monomers suggesting that the Arabidopsis UROS enzyme is also likely to function as a monomer.
   enzyme: uroporphyrinogen III cosynthetase [Triticum aestivum], gene not recorded; inhibited by potassium chloride, magnesium dichloride, sodium sulfate, ammonium chloride, sodium chloride; evidence: PMID 5636375. Note: Uroporphyrinogen synthetase was isolated from wheat germ extracts. The enzyme is very sensitive to heat and loses almost all its activity when preincubated for 15 min at 50 ºC. The enzyme shows a maximum activity at 37 ºC. The enzyme has a sharp pH optimum at 8.2, which rapidly decreases at higher and lower pH values.

Genes (6): Cre07.g342150, HEMA1, HEMA2, GSA1, HEMC, AT2G26540
